# Diffuse Mixed-Cell Lymphoma
Organism: Homo sapiens
Source: DisGeNet, disease

Members (21):
BCL10, BCL2, BCL6, BHMT, CASP10, CBS, CHEK2, CSF2, CSF3, CYP2E1, EPHX1, FPGS, HLA-DRB1, IFNA2, MTHFR, PRF1, RAD54B, RAD54L, SHMT1, TFRC, TYMS